p38 MAPK signaling pathway
Organism: Pan troglodytes. WikiPathways WP918.
This pathway was inferred from Homo sapiens pathway WP400 (r95117)] with a 100.0% conversion rate.
Classified as: p38 MAPK signaling pathway

p38 MAPKs are members of the MAPK family that are activated by a variety of environmental stresses and inflammatory cytokines. Stress signals are delivered to this cascade by members of small GTPases of the Rho family (Rac, Rho, Cdc42). As with other MAPK cascades, the membrane-proximal component is a MAPKKK, typically a MEKK or a mixed lineage kinase (MLK). The MAPKKK phosphorylates and activated MKK3/5, the p38 MAPK kinase. MKK3/6 can also be activated directly by ASK1, which is stimulated by apoptotic stimuli. P38 MAK is involved in regulation of Hsp27 and MAPKAP-2 and several transcription factors including ATF2, STAT1, THE Max/Myc complex, MEF-2, ELK-1 and indirectly CREB via activation of MSK1.

Interactions:
- TGFB2 -- TGFBR1
- TGFBR1 leads to MAP3K7
- MAP3K7 leads to MAP2K6
- MAP2K6 leads to MAPK14
- MAPK14 leads to PLA2G4A
- MAPK14 leads to MKNK1
- MAPK14 leads to MAPKAPK5
- MAPK14 leads to MAPK14 (Translocate)
- MKNK1 leads to Translation
- MAPKAPK5 leads to HSPB1
- MAPK14 leads to MAPKAPK2
- MAPK14 leads to RPS6KA5
- MAPK14 leads to ELK1
- MAPK14 leads to MEF2D
- MAPK14 leads to (MAX, MYC)
- MAPK14 leads to STAT1
- MAPK14 leads to ATF2
- MAPK14 leads to DDIT3
- MAPKAPK2 leads to MAPKAPK2 (Translocate)
- MAPKAPK2 leads to CREB1
- MAPKAPK2 leads to HSPB1
- RPS6KA5 leads to CREB1
- RPS6KA5 leads to HMGN1
- Stress: Osmotic shock g-radiation, Anisomycin leads to CDC42
- Stress: Osmotic shock g-radiation, Anisomycin leads to RAC1
- CDC42 leads to MAP3K9
- MAP3K9 leads to MAP2K4
- MAP3K9 leads to MAP2K6
- MAP2K4 leads to MAPK14
- RAC1 leads to MAP3K9
- RAC1 leads to MAP3K1
- MAP3K1 leads to MAP2K4
- (TRAF2, RIPK1, DAXX, TRADD) -- FASL, Inflammatory Cytokines, UV, etc.
- (TRAF2, RIPK1, DAXX, TRADD) leads to MAP3K5
- MAP3K5 leads to [Apoptosis]
- MAP3K5 leads to MAP2K6
- (GRB2, SHC1, RASGRF1) -- HRAS
- HRAS leads to RAC1
- RASGRF1 -- Growth Factors, UV Trophic Factors, etc.
- Transcription factors -> DNA transcription (transcription/translation)
- DNA transcription leads to Cytokines Production, Apoptosis, etc.

Genes and proteins (34): MAPKAPK2, GRB2, TRAF2, MAPKAPK5, HSPB1, SHC1, MAP2K6, MAP3K9, RAC1, TGFBR1, MEF2D, ATF2, STAT1, CREB1, MAP3K5, MKNK1, MAP3K7, RIPK1, RPS6KA5, MAPK14, ELK1, MAX, HRAS, CDC42, HMGN1, PLA2G4A, MAP2K4, DDIT3, RASGRF1, TGFB2, DAXX, MAP3K1, MYC, TRADD

Linked pathways: Apoptosis
Notes on components:
- RIPK1: receptor (TNFRSF)-interacting serine-threonine kinase 1
- RASGRF1: PDZ domain containing guanine nucleotide exchange
References:
- Herlaar E et al. (1999) p38 MAPK signalling cascades in inflammatory disease. Mol Med Today. PMID 10498912
- Ichijo H (1999) From receptors to stress-activated MAP kinases. Oncogene. PMID 10557099
- Kyriakis JM (1999) Making the connection: coupling of stress-activated ERK/MAPK (extracellular-signal-regulated kinase/mitogen-activated protein kinase) core signalling modules to extracellular stimuli and biological responses. Biochem Soc Symp. PMID 10207619
- Lewis TS et al. (2000) Identification of novel MAP kinase pathway signaling targets by functional proteomics and mass spectrometry. Mol Cell. PMID 11163208
- Li S et al. (1999) Cell-type-specific activation of p38 protein kinase cascades by the novel tumor promoter palytoxin. Toxicol Appl Pharmacol. PMID 10527909
- Roberson MS et al. (1999) Activation of the p38 mitogen-activated protein kinase pathway by gonadotropin-releasing hormone. Endocrinology. PMID 10067858
- Tibbles LA et al. (1999) The stress-activated protein kinase pathways. Cell Mol Life Sci. PMID 10487205
- Wysk M et al. (1999) Requirement of mitogen-activated protein kinase kinase 3 (MKK3) for tumor necrosis factor-induced cytokine expression. Proc Natl Acad Sci U S A. PMID 10097111